Phospholipid metabolism in Clostridium botulinum (strain Kyoto / Type A2)

Class: Lipid metabolism

Member: Phosphate acyltransferase, gene plsX (CLM_2750), UniProt C1FSM7, EC 2.3.1.274
  a fatty acyl-[ACP] + phosphate = an acyl phosphate + holo-[ACP] [RHEA:42292]
  Location: Cytoplasm
  Evidence for the pathway: by sequence model
